UDP-α-D-galacturonate biosynthesis II (from D-galacturonate)

Organism: Arabidopsis thaliana
Source: AraCyc PMN 17

Reactions in order:
1. aldehydo-D-galacturonate <=> D-galactopyranuronate (RXN-14753; spontaneous)
2. D-galactopyranuronate + ATP => H+ + α-D-galacturonate 1-phosphate + ADP (EC 2.7.1.44; GALACTURONOKINASE-RXN)
   enzyme: galacturonic acid-1-phosphate kinase, encoded by AT3G10700; evidence: PMID 19509290. Note: D-Galacturonic acid (D-GalA) is a major constituent of a number of plant polysaccharides including pectins and arabinogalactan proteins [PMID 8727785, 19616198]. Before being incorporated into these polysaccharides, D-GalA must first be activated to UDP-GalA [PMID 19509290]. Galacturonic acid-1-phosphate kinase (GalAK) is capable of catalyzing the first step in this activation process via the galacturonic acid (GalA) salvage route. It catalyzes the formation of α-D-galacturonate 1-phosphate from D-galacturonate [PMID 19509290]. In plant cells, D-galacturonate may be derived from the breakdown of pectic polysaccharides [PMID 10982438, 9625687]. The enzyme is active between pH 3.3 to 9.5 and between temperatures ranging from 4 ° C to 42 ° [PMID 19509290]. It appears to be quite specific because no other monosaccharides tested served as a substrate for the enzyme nor did it utilize any nucleotide triphosphates other than ATP as phosophate donors [PMID 19509290]. Introducing a Y250F amino acid substitution enabled the enzyme to phosphorylate D-glucuronate [PMID 19509290].
3. H+ + α-D-galacturonate 1-phosphate + UTP <=> UDP-α-D-galacturonate + pyrophosphate (RXN-3)
   enzyme: UDP-galacturonate pyrophosphorylase, encoded by AT5G52560; evidence: PMID 16757173, 19509290. Note: USP is a UDP-sugar pyrophosphorylase with a broad substrate specificity [PMID 16757173, 17341835]. Therefore it is likely to participate in several related nucleotide sugar salvage pathways. It may also contribute to the de novo biosynthesis of UDP-GlcA via the UDP-α-D-glucuronate biosynthesis (from myo-inositol) pathway [PMID 16757173]. In one study, it was shown to have a preference for α-D-glucuronate 1-phosphate in the forward direction and UDP-α-D-glucuronate in the reverse direction in vitro. The enzyme also had a strict preference for UTP as a nucleotide donor and required Mn2+ or Mg2+ but did not function with Ca2+ [PMID 16757173]. There is some disagreement about whether the enzyme acts on β-L-arabinose 1-phosphate and α-D-xylose 1-phosphate at physiologically relevant levels [PMID 16757173, 17341835]. There was also no direct characterization of the ability of USP to act on α-D-galacturonate 1-phosphate (GalA-1-P), however, if purified recombinant USP is added to a reaction mixture containing the products of GalAK, including GalA-1-P, then UDP-α-D-galacturonate is formed [PMID 19509290]. Expression analysis indicates that USP transcripts are present in Arabidopsis seedlings, rosettes, and inflorescences and UDP-glucuronate pyrophosphorylase activity can also be detected in these organs and tissues although it cannot be conclusively attributed to USP [PMID 16757173].

Genes (2): GalAK, USP

Identifier: PWY-4
Pathway class: UDP-sugar Biosynthesis
Linked pathways: UDP-α-D-galacturonate -> homogalacturonan biosynthesis
References: PMID 14479162, 13752745, 14479161, 15563616

Summary:
Supporting evidence for this pathway in Arabidopsis thaliana col: Enzyme(s) that catalyzes one or more of the key reactions in this pathway were predicted in Arabidopsis thaliana col. Summary from MetaCyc: General Background Galacturonate (GalA) is a major sugar residue of plant pectic polysaccharides and a minor component of some plant arabinogalactan proteins (Darvill et al., 1980; Yates et al., 1996). GalA is also found in various cell-surface polysaccharides of different Gram negative bacteria (for review see [PMID 15563616]). The existence of GalA is not restricted to Gram-negative bacteria being present in the capsular polysaccharide of the Gram-positive human pathogen type-I Streptococcus pneumoniae, as well as in certain polysaccharides of the Cyanobacterium spp.. The synthesis of GalA-containing polymers requires UDP-α-D-galacturonate (UDP-GalA). The formation of UDP-D-GalA occurs via two routes: a) a salvage pathway leading to the formation of UDP-D-GalA from free galacturonate (this pathway), and b) a de novo synthesis route involving the epimerisation of UDP-D-glucuronate by a UDP-D-glucuronate 4-epimerase (UDP-α-D-galacturonate biosynthesis I (from UDP-D-glucuronate)). In plants, the primary role of the sugar salvage pathways is presumed to be in the recycling of sugars derived from the turnover of macromolecules such as polysaccharides, galactolipids and proteoglycans, which have sugar components. Key Notes on the Enzymes: The galacturonokinase and UDP-D-galacturonate pyrophosphorylase activities characterizing this pathway have been found in plants from extracts of Vigna radiata; unfortunately, further enzymatic characterization is not available at this time.
